Text mining of the figure suggests these Homo sapiens genes: PLD2, MT-CO1, PDGFRB, IGF1

Caption: Neuronal ATP can activate P2XRs on astrocytes to produce AA via phospholipase D 2 (PLD2)-mediated production of diacylglycerol (DAG) and subsequent metabolism by DAG lipase (DAGL). Cox1 can metabolize AA to produce PGE2 via prostaglandin H2 (PGH2) and prostaglandin E synthase (PGES), triggering EP4R on pericytes and leading to pericyte relaxation. AA produced in astrocytes can also diffuse into pericytes and form 20-HETE via p450 leading to pericyte depolarization and contraction. Neuronal activity releases glutamate, which has been shown to activate astrocytic mGluRs, triggering an IP3–dependent increase in intracellular [Ca2+] leading to AA production via the PLA2 pathway. However, recent studies contradict this finding (indicated by dashed lines and question mark. Neurotransmitters adenosine, norepinephrine, and ATP have been demonstrated to alter pericyte contractile state. Specifically, adenosine binds A1 and A2 receptors (A1R, A2R) and activates KATP channels leading to hyperpolarization and relaxation. Also, activation of potassium channels including KCa and possibly KIR results in hyperpolarization of pericytes, decreasing Ca2+ entry through voltage-gated channels. Neuronal release of NO, which in pericytes inhibits AA metabolism to 20-HETE, can lead to pericyte relaxation. However, the role of NO in capillary dilation has been questioned (indicated by dashed lines and question mark). Norepinephrine acts through α2-adrenergic receptors (α2AR) leading to increased intracellular [Ca2+], depolarization and contraction. ATP activation of the purinergic receptors P2XR or P2YR on pericytes induces depolarizing currents, and increases intracellular [Ca2+] and pericyte contraction. Additionally, neuronal-mediated large increases in extracellular [K+] activates VGCCs, resulting in pericyte intracellular [Ca2+] increases, depolarization and contraction. Furthermore, several vasoconstrictors, including endothelin-1 (ET-1), platelet-derived growth factor-B (PDGF-BB), both secreted by vascular endothelial cells, or blood-derived insulin-like growth factor (IGF-1), act on their respective receptors (endothelin A receptors (ETAR), Pdgfrβ and IGFR-1) leading to depolarization of pericytes and Ca2+ entry into the cell. Endothelial-endothelial and pericyte-endothelial gap junctions allow fast and direct exchange of small molecules.
Paper: Cerebral blood flow regulation and neurovascular dysfunction in Alzheimer's disease. Kassandra Kisler, et al. Nat Rev Neurosci. ;18(7):419-434. PMC5759779, F3
Pathway figure: Cerebral blood flow regulation and neurovascular dysfunction in Alzheimer's disease
